A drug

Properties:
  Formula: C6456H10020N1744O2014S48
  Exact mass: 145740.1853
  Mol weight: 145830.33
  Type: Peptide Monoclonal antibody
  Sequence: (Heavy chain) QVQLVQSGAE VKKPGASVKV SCKASGYTFT DSEMHWVRQA TGQGLEWMGA IQPETGGTAY NQKFKARVTM TRDTSISTAY MELSSLRSED TAVYYCARRR RNFDYWGQGT LVTVSSASTK GPSVFPLAPS SKSTSGGTAA LGCLVKDYFP EPVTVSWNSG ALTSGVHTFP AVLQSSGLYS LSSVVTVPSS SLGTQTYICN VNHKPSNTKV DKRVEPKSCD KTHTCPPCPA PELLGGPSVF LFPPKPKDTL MISRTPEVTC VVVDVSHEDP EVKFNWYVDG VEVHNAKTKP REEQYNSTYR VVSVLTVLHQ DWLNGKEYKC KVSNKALPAP IEKTISKAKG QPREPQVYTL PPSREEMTKN QVSLTCLVKG FYPSDIAVEW ESNGQPENNY KTTPPVLDSD GSFFLYSKLT VDKSRWQQGN VFSCSVMHEA LHNHYTQKSL SLSPG (Light chain) DIVMTQTPLS LSVTPGQPAS ISCRSSQSLF HSSGNTYLHW YLQKPGQPPQ LLIYKVSNRF SGVPDRFSGS GSGTDFTLKI SRVEAEDVGV YYCSQSTHVP FTFGQGTKLE IKRTVAAPSV FIFPPSDEQL KSGTASVVCL LNNFYPREAK VQWKVDNALQ SGNSQESVTE QDSKDSTYSL SSTLTLSKAD YEKHKVYACE VTHQGLSSPV TKSFNRGEC (Disulfide bridge: H22-H96, H143-H199, H219-L219, H225-H'225, H228-H'228, H260-H320, H366-H424, H'22-H'96, H'143-H'199, H'219-L'219, H'260-H'320, H'366-H'424, L23-L93, L139-L199, L'23-L'93, L'139-L'199)

Efficacy:
  Antineoplastic

Targets:
  CCR8

Pathways of the targets:
  Cytokine-cytokine receptor interaction (hsa04060)
  Chemokine signaling pathway (hsa04062)

Name of this drug: Imzokitug (USAN)
KEGG drug D12849

Classification:
  Target-based classification of drugs > Signaling molecules and receptors > Cytokine receptors > Chemokine receptors > CCR8

Cross-references:
  CAS: 2883771-61-5
  PubChem: 497621262
